Organism: Phytoplasma australiense

Sub-pathway: D-glyceraldehyde 3-phosphate from glycerone phosphate
Step 1 of 1: Triosephosphate isomerase, gene tpiA (PA0514), UniProt B1VA75, EC 5.3.1.1
  D-glyceraldehyde 3-phosphate = dihydroxyacetone phosphate [RHEA:18585]
  Location: Cytoplasm
  Function: Involved in the gluconeogenesis. Catalyzes stereospecifically the conversion of dihydroxyacetone phosphate (DHAP) to D-glyceraldehyde-3-phosphate (G3P).
  Evidence for the pathway: by sequence model

Sub-pathway: pyruvate from D-glyceraldehyde 3-phosphate
Step 4 of 5: Enolase, gene eno (PA0059), UniProt B1V8R6, EC 4.2.1.11
  (2R)-2-phosphoglycerate = phosphoenolpyruvate + H2O [RHEA:10164]
  Cofactors: Mg(2+)
  Location: Cytoplasm. Secreted. Cell surface
  Function: Catalyzes the reversible conversion of 2-phosphoglycerate (2-PG) into phosphoenolpyruvate (PEP). It is essential for the degradation of carbohydrates via glycolysis.
  Evidence for the pathway: by sequence model

Pathway: glycolysis (carbohydrate degradation) in Phytoplasma australiense.
